Propene (cpd08344) in ModelSEED biochemistry

formula C3H6, charge 0, mass 42.0; SMILES C=CC; InChIKey QQONPFPTGQHPMA-UHFFFAOYSA-N

Synonyms: 1-propene; 1-propylene; CH2=CH-CH3; Propylene; R-1270; methylethene; methylethylene; prop-1-ene

KEGG C11505; MetaCyc PROPENE; ChEBI 16052

Formed in:
- Cycloartenol <=> Zymosterol + Propene (rxn02672)
Consumed in:
- NADH + O2 + H+ + Propene => H2O + NAD + (R)-1,2-Epoxypropane (rxn03994, EC 1.14.13.69)
- NADH + O2 + H+ + Propene => H2O + NAD + (S)-1,2-Epoxypropane (rxn03995, EC 1.14.13.69)
- NADH + O2 + H+ + Propene => H2O + NAD + 1,2-Epoxypropane (rxn04973, EC 1.14.13.69)
- NADH + O2 + H+ + Propene => H2O + NAD + 12-EPOXYPROPANE (rxn25950, EC 1.14.13.69)